References for The Pseudomonas phage F116 Holin (F116 Holin) Family (TC 1.E.25)
============================================================

Czajkowski, R. (2019). May the Phage be With You? Prophage-Like Elements in the Genomes of Soft Rot : spp. and spp. Front Microbiol 10: 138.
Piekarowicz, A., A. Kłyz, M. Majchrzak, M. Adamczyk-Popławska, T.K. Maugel, and D.C. Stein. (2007). Characterization of the dsDNA prophage sequences in the genome of Neisseria gonorrhoeae and visualization of productive bacteriophage. BMC Microbiol 7: 66.